Relations of Homo sapiens HEPHL1 in Comparative Toxicogenomics Database, through Pathway Commons
Gene-to-gene relations here were derived automatically, often by joining two papers through a shared chemical. They need not mean that one gene acts on the other.

HEPHL1 has its state changed by ATOX1 [PMID 20685892, 32278528]; ATP7A [PMID 11350187, 14985339, 15467011, 15923132, 20685892, 21336677 and 5 more]; ATP7B [PMID 16549536, 20685892, 24368744, 24522273, 32278528]; CLDN3 [PMID 20685892, 23053666]; CLDN4 [PMID 20685892, 23053666]; MTHFR [PMID 20685892, 24583748]; SCO1 [PMID 20685892, 21563821]; SCO2 [PMID 20685892, 21563821, 23345593]; SELENBP1 [PMID 20685892, 23720494]; SLC31A1 [PMID 20685892, 25594011, 32278528]; SLC31A2 [PMID 20685892, 24522273]; SMIM1 [PMID 20685892, 23720494].
HEPHL1 is affected by CGP 52608 [PMID 28238834]; Copper [PMID 20685892]; Lactic Acid [PMID 30851411]; S-(1,2-dichlorovinyl)-L-cysteine [PMID 35811015]; benzo[a]pyrene [PMID 27901495]; lipopolysaccharide [PMID 35811015]; microcystin-LR [PMID 29518473, 34863901].
HEPHL1 is in a complex with RORA.